Pathway figure: Parathyroid Hormone Promotes Human Umbilical Vein Endothelial Cell Migration and Proliferation Through Orai1-Mediated Calcium Signaling
Paper: Parathyroid Hormone Promotes Human Umbilical Vein Endothelial Cell Migration and Proliferation Through Orai1-Mediated Calcium Signaling. Shuhao Wang, et al. Front Cardiovasc Med. 2022;9:844671. PMC8965836, F9
Automatic matches of the figure's words to Homo sapiens gene names (unchecked): PTH, STIM1, NFATC1, ORAI1, COL1A1
Automatic matches of the figure's words to Mus musculus gene names (unchecked): Pth, Stim1, Nfatc1, Orai1, Col1a1

Caption: Schematic diagram of Orai1-mediated store-operated Ca2+ entry (SOCE) signal transduction pathway in human umbilical vein endothelial cells (HUVECs) after parathyroid hormone (PTH) stimulation. In this proposed mechanism, PTH acts on its receptor PTHR1, a G-protein coupled receptor, to produce phospholipase C (PLC) and then inositol triphosphate (IP3), which stimulates its receptor to deplete Ca2+ stores in the endoplasmic reticulum (ER), leading to the opening of the Orai1 channel in HUVECs to induce extracellular Ca2+ influx via SOCE. The subsequent increase in intracellular Ca2+ ([Ca2+]i) causes the nuclear translocation of NFATC1 through the Ca2+/calmodulin-dependent kinase 2 (CaMK-II)/calcineurin signaling pathway, and eventually induces COL1A1 overexpression and HUVEC migration and proliferation.
